Drug development against metastasis-related genes and their pathways: A rationale for cancer therapy
Drug development against metastasis-related genes and their pathways: A rationale for cancer therapy. Megumi Iiizumi, et al. Biochim Biophys Acta. ;1786(2):87-104. PMC2645343, F2a

Tumor metastasis is a result of complex interplay of both positive (a) and negative (b) factors. These pathways and their factors are potential targets for anti-metastatic therapy. The drugs currently under development are shown as black oval shapes.

Possible Homo sapiens genes, matched automatically to the figure's text: ZFYVE1, HGF, IL6, SOS1, LINC01150, IL32, GPI, LBR, REEP5, KRAS, HRAS, NRAS, PIK3CA, PIK3CB, PIK3CD, PIK3CG, PIK3R3, PIK3R4, PIK3R5, PIK3R6, PIK3R1, PIK3R2, ULK4P3, ULK4P1, ULK4P2, CTNNB1, PLAU, PRAP1, MMP1, MMP2, MMP3, MMP7, MMP8, MMP9, MMP10, MMP11, MMP12, MMP13, MMP14, MMP15, MMP16, MMP17, MMP19, MMP20, MMP21, MMP23B, MMP24, MMP25, MMP26, MMP27, MMP28, MAPK1, MAPK3, MAPK11, MAPK12, MAPK13, MAPK14, MAPK8, MAPK9, MAPK10, AKT1, AKT2, AKT3, COL6A1, COL6A2, COL6A3, COL6A5, COL6A6, COL7A1, COL8A1, COL8A2, COL9A1, COL9A2, COL9A3, COL10A1, COL11A1, COL11A2, COL12A1, COL13A1, COL14A1, COL15A1, COL16A1, COL17A1, COL18A1, COL19A1, COL20A1, COL21A1, COL22A1, COL23A1, COL24A1, COL25A1, COL26A1, COL27A1, COL28A1, COL1A1, COL1A2, COL4A1, COL4A2, COL4A3, COL4A4, COL4A5, COL4A6, COL5A1, COL5A2, COL5A3, PLG
